Pathway: polypeptide chain elongation
Organism: Staphylococcus aureus (strain Mu50 / ATCC 700699)

Class: Protein biosynthesis

Member: Elongation factor P, gene efp (SAV1528), UniProt P64038
  Location: Cytoplasm
  Function: Involved in peptide bond synthesis. Stimulates efficient translation and peptide-bond synthesis on native or reconstituted 70S ribosomes in vitro. Probably functions indirectly by altering the affinity of the ribosome for aminoacyl-tRNA, thus increasing their reactivity as acceptors for peptidyl transferase.
  Evidence for the pathway: by sequence model
